folate polyglutamylation I

Organism: Mus musculus
Source: MouseCyc (gene list; steps from MetaCyc)

Identifier: PWY-2161
Pathway class: Folate Biosynthesis
Expected taxonomic range: Eukaryota; Bacteria; Archaea
References: PMID 2985605, 3536926, 10598551, 2688305, 11501996

Summary (from the reference record of this pathway):
Folates are required in a variety of reactions (known as one-carbon metabolism) in both bacterial and mammalian tissues, where they act as carriers of one-carbon units in various oxidation states. These one-carbon units are utilized in the biosynthesis of various cellular components, including glycine, methionine, formylmethionine, thymidylate, pantothenate and purine nucleotides.

During folate biosynthesis (as described in superpathway of tetrahydrofolate biosynthesis and salvage) the enzyme EC 6.3.2.17, tetrahydrofolate synthase (encoded in Escherichia coli by folC) adds a glutamate residue to 7,8-dihydropteroate, resulting in 7,8-dihydrofolate, also known as H2PteGlu1. This molecule in turn is reduced by dihydrofolate reductase (FolA) to tetrahydrofolate (H4PteGlu1, or THF). THF can then be converted to several other folate molecules [PMID 11501996] (see folate transformations I).

However, most folate molecules are further modified in cells by successive additions of glutamate residues, forming folate polyglutamtes (or folylpoly-γ-glutamates). Most of the glutamates are added by γ-carboxy-linked polyglutamylation via an amide linkage to the γ-carboxylate group of the folate or folate derivative. Since these isopeptide bonds are not the normal amide bonds they are not hydrolyzed by peptidases or proteases that are specific for α-carboxyl-linked peptide bonds.

The addition of glutamyl residues probably occurs after the reduction of newly synthesized dihydrofolate to tetrahydrofolate and its conversion to other tetrahydrofolate derivatives.

Apparently, the glutamylation of folate residues serves several goals: it prevents the efflux of folates out of the cell, it increases the binding of folate cofactors to the enzymes of folate interconversion and biosynthesis, and in mammals, it allows the accumulation of folates in the mitochondria, which is required for glycine synthesis [PMID 10598551]. Folylpolyglutamates are generally better substrates for folate-dependent enzymes than their monoglutamyl counterparts. Km values decrease with increasing oligo-γ-glutamyl chain length [PMID 2688305]. At least in one case, the vitamin B12-independent methionine synthetase, there is an absolute requirement for the polyglutamate cofactor [PMID 2985605].

In addition, many folate enzymes are multifunctional and channel one-carbon units between reactions without achieving equilibrium with the cell medium. Therefore, the conjugated oligo-γ-glutamyl chain can potentially regulate the reaction rates, and allows channeling of the substrate between enzymes in a way which controls biosynthetic pathways [PMID 2688305].

Folylpoly-γ-glutamate synthetase (FPGS), the enzyme that catalyzes the conversion of folates to polyglutamates, has been purified from several organisms, including Escherichia coli [PMID 2985605]. It is a MgATP-dependent enzyme present in all cells. FPGS forms a complex with MgATP, a folate derivative, and glutamate, in an ordered manner whereby the three substrates are added sequentially [PMID 11501996]. In Escherichia coli, FPGS is a bi-functional enzyme, which also catalyzes the addition of glutamate to 7,8-dihydropteroate, generating 7,8,-dihydrofolate (dihydrofolate synthetase, (E.C# 6.3.2.12).

In exponentially growing cells of Escherichia coli folylpoly-γ- glutamates have short glutamate chain lengths: mono- and triglutamate derivatives are most abundant, with tetra-, penta- and hexaglutamate derivatives also present (in order of decreasing abundance). However, in stationary phase, cells contain longer-chain-length folypolyglutamates, with the predominant chain length containing six or seven glutamyl residues. These longer chains are generated by a second enzyme, which adds glutamate moieties in α-linkage to tetrahydropteroyl- triglutamates [PMID 3536926]. However, this enzyme has not been purified, nor has the gene encoding it been identified.

Both folylpolyglutamate synthetases can accept several different folate derivatives as substrates. It seems that the preferred substrate for the addition of a second glutamate residue is 10-formyl-THF (10-formyl-H4PteGlu1), while the preferred substrate for the addition of a third glutamate residue is the glutamated form of 5,10-methylene-THF (5,10-methylene-H4PteGlu2).

Reactions in order:
1. a tetrahydrofolate + ATP + formate <=> an N10-formyltetrahydrofolate + ADP + phosphate (EC 6.3.4.3; FORMATETHFLIG-RXN)
2. an N10-formyltetrahydrofolate + L-glutamate + ATP => an N10-formyltetrahydrofolate + ADP + phosphate (EC 6.3.2.17; FORMYLTHFGLUSYNTH-RXN)
3. L-serine + a tetrahydrofolate <=> glycine + a 5,10-methylenetetrahydrofolate + H2O (EC 2.1.2.1; GLYOHMETRANS-RXN)
4. a 5,10-methylenetetrahydrofolate + L-glutamate + ATP => a 5,10-methylenetetrahydrofolate + ADP + phosphate (EC 6.3.2.17; RXN0-2921)
5. a tetrahydrofolate + L-glutamate + ATP => a tetrahydrofolate + ADP + phosphate (EC 6.3.2.17; FOLYLPOLYGLUTAMATESYNTH-RXN)

Genes (5): Mthfd1, Mthfd1l, Shmt2, Shmt1, Fpgs
